MNXR133991: reaction in the MetaNetX namespace

Reaction: N-Succinyl-L-methionine (MNXM164980) = N-Succinyl-D-methionine (MNXM168597)
Mass and charge balanced.
EC numbers: 5.1.1

The same reaction in each source database:
- SABIO-RK 9779: N-Succinyl-L-methionine = N-Succinyl-D-methionine
